MNXR189983: exo-alpha-sialidase

Reaction: N-Acetyl-D-galactosaminyl-(N-acetylneuraminyl)-D-galactosyl-D-glucosylceramide + H2O = a ganglioside GA2 (d18:1(4E)) + N-acetylneuraminate
Not balanced or not checked.
Compounds:
- N-Acetyl-D-galactosaminyl-(N-acetylneuraminyl)-D-galactosyl-D-glucosylceramide (MNXM1103863; keggC:C04884), C50H86N3O26*, charge 0, SMILES [*]C(=O)N[C@@H](CO[C@@H]1O[C@H](CO)[C@@H](O[C@@H]2O[C@H](CO)[C@H](O[C@@H]3O[C@H](CO)[C@H](O)[C@H](O)[C@H]3NC(C)=O)[C@H](O[C@]3(C(=O)O)C[C@H](O)[C@@H](NC(C)=O)[C@H]([C@H](O)[C@H](O)CO)O3)[C@H]2O)[C@H](O)[C@H]1O)[C@H](O)/C=C/CCCCCCCCCCCCC
- H2O (WATER; mnx:WATER), H2O, charge 0, SMILES [H]O[H]
- a ganglioside GA2 (d18:1(4E)) (MNXM1104129; chebi:27731), C39H69N2O18*, charge 0, SMILES [*]C(=O)N[C@@H](CO[C@@H]1O[C@H](CO)[C@@H](O[C@@H]2O[C@H](CO)[C@H](O[C@@H]3O[C@H](CO)[C@H](O)[C@H](O)[C@H]3NC(C)=O)[C@H](O)[C@H]2O)[C@H](O)[C@H]1O)[C@H](O)/C=C/CCCCCCCCCCCCC
- N-acetylneuraminate (MNXM1106046; chebi:35418), C11H18NO9, charge -1, SMILES CC(=O)N[C@H]1[C@H]([C@H](O)[C@H](O)CO)OC(O)(C(=O)[O-])C[C@@H]1O
EC numbers: 3.2.1.18 (exo-alpha-sialidase)

The same reaction in each source database:
- KEGG R04634: N-Acetyl-D-galactosaminyl-(N-acetylneuraminyl)-D-galactosyl-D-glucosylceramide + H2O <=> GA2 + N-Acetylneuraminate
